Candidate Homo sapiens genes, from OCR of the figure and alias matching: BRCA1, OGG1, ATM, XRCC1, PCNA, FEN1, POLE

Caption: Therapeutic mechanism of PARP inhibitors. PARP inhibitors disable the single-strand break repair mechanism via Ligase III, in normal cells and tumor cells alike. This leads to progression to double-strand DNA breaks. In normal cells, the BRCA-mediated pathway activates and repairs the damage via homologous recombination, mediated by Ligase I. In tumor cells with inactivated BRCA, this mechanism cannot initiate the repair, which leads to further DNA degradation and inevitably apoptosis; PARP—poly (ADP-ribose) polymerase, HR—homologous recombination, PCNA—proliferating cell nuclear antigen, MRN—MRE11-RAD50-NBS1 complex (created with Biorender.com accessed on 20 September 2025)
Paper: Advances in Precision Oncology: From Molecular Profiling to Regulatory-Approved Targeted Therapies. Petar Brlek, et al. Cancers (Basel). 2025 Nov;17(21). PMC12607717, F4
Pathway figure: Therapeutic mechanism of PARP inhibitors
